MNXR165868: [3-methyl-2-oxobutanoate dehydrogenase (acetyl-transferring)] kinase

Reaction: L-seryl-[3-methyl-2-oxobutanoate dehydrogenase] (MNXM1090697) + ATP (MNXM3) = O-phospho-L-seryl-[3-methyl-2-oxobutanoate dehydrogenase] (MNXM1090698) + ADP (MNXM40333)
Not balanced or not checked.
Compounds:
- L-seryl-[3-methyl-2-oxobutanoate dehydrogenase] (MNXM1090697; rheaG:13695)
- ATP (MNXM3; chebi:30616), C10H12N5O13P3, charge -4, SMILES NC1=NC=NC2=C1N=CN2[C@@H]1O[C@H](COP(=O)([O-])OP(=O)([O-])OP(=O)([O-])[O-])[C@@H](O)[C@H]1O
- O-phospho-L-seryl-[3-methyl-2-oxobutanoate dehydrogenase] (MNXM1090698; rheaG:13696)
- ADP (MNXM40333; chebi:456216), C10H12N5O10P2, charge -3, SMILES NC1=NC=NC2=C1N=CN2[C@@H]1O[C@H](COP(=O)([O-])OP(=O)([O-])[O-])[C@@H](O)[C@H]1O
EC numbers: 2.7.11.4 ([3-methyl-2-oxobutanoate dehydrogenase (acetyl-transferring)] kinase)

The same reaction in each source database:
- Rhea 17301: L-seryl-[3-methyl-2-oxobutanoate dehydrogenase] + ATP = O-phospho-L-seryl-[3-methyl-2-oxobutanoate dehydrogenase] + ADP + H(+)
